Organism: Corynebacterium urealyticum (strain ATCC 43042 / DSM 7109)

Sub-pathway: 5-amino-1-(5-phospho-D-ribosyl)imidazole-4-carboxamide from 5-amino-1-(5-phospho-D-ribosyl)imidazole-4-carboxylate
Step 1 of 2: Phosphoribosylaminoimidazole-succinocarboxamide synthase, gene purC (cu1626), UniProt B1VIK2, EC 6.3.2.6
  5-amino-1-(5-phospho-D-ribosyl)imidazole-4-carboxylate + L-aspartate + ATP = (2S)-2-[5-amino-1-(5-phospho-beta-D-ribosyl)imidazole-4-carboxamido]succinate + ADP + phosphate + 2 H(+) [RHEA:22628]
  Evidence for the pathway: by sequence model

Pathway: IMP biosynthesis via de novo pathway (purine metabolism) in Corynebacterium urealyticum (strain ATCC 43042 / DSM 7109).
